Possible Homo sapiens genes, matched automatically to the figure's text: CXCR4, KCNC2, CACNB2, RGS3, MT1E, CDC42, RHOC, FPR2, SRGAP3, PAK3, ADRA2A, GALR3, GNAI1, MPRIP, PLEC, ATF1, TP63, IKZF4, IKZF1, GNAI3

Caption: This network represents transcripts that involved in G protein coupled receptor signaling pathways. Transcripts depicted in tan represent GRE-containing CELF1 target transcripts in HeLa cells []. This network diagram was built using Ingenuity Pathway Assistant Software.
Paper: Coordinate Regulation of mRNA Decay Networks by GU-rich Elements and CELF1. Irina Vlasova-St. Louis, et al. Curr Opin Genet Dev. ;21(4):444-451. PMC3146975, F3
Pathway figure: Coordinate Regulation of mRNA Decay Networks by GU-rich Elements and CELF1
